RHEA:75143: prosolanapyrone III = solanapyrone D

Left side:
- prosolanapyrone III: CHEBI:63164; formula C18H22O4, charge 0; SMILES C/C=C/C=C/CCCC/C=C/c1cc(OC)c(C=O)c(=O)o1
Right side:
- solanapyrone D: CHEBI:38240; formula C18H22O4, charge 0; SMILES COc1cc([C@H]2[C@@H]3CCCC[C@H]3C=C[C@H]2C)oc(=O)c1C=O
Reaction SMILES (left to right): [H]C(=O)C1=C(OC)C=C(/C=C/CCCC/C=C/C=C/C)OC1=O>>[H]C(=O)C1=C(OC)C=C([C@@H]2[C@H](C)/C=C\[C@]3([H])CCCC[C@@]23[H])OC1=O
Status: approved, chemically balanced.

Enzymes curated in Swiss-Prot (1 proteins, 1 organisms):
- Alternaria solani: sol5, Bifunctional solanapyrone synthase (D7UQ40; physiological direction left-to-right; experimental; PMID:18256508, PMID:20486243, PMID:9659400)

Literature: PMID:9659400
